Reaction: hn + ADP + phosphate = ATP
Not balanced or not checked.
Compounds:
- hn (MNXM162292; keggC:C00205)
- ADP (MNXM40333; chebi:456216), C10H12N5O10P2, charge -3, SMILES NC1=NC=NC2=C1N=CN2[C@@H]1O[C@H](COP(=O)([O-])OP(=O)([O-])[O-])[C@@H](O)[C@H]1O
- phosphate (MNXM9; chebi:43474), HO4P, charge -2, SMILES [H]OP(=O)([O-])[O-]
- ATP (MNXM3; chebi:30616), C10H12N5O13P3, charge -4, SMILES NC1=NC=NC2=C1N=CN2[C@@H]1O[C@H](COP(=O)([O-])OP(=O)([O-])OP(=O)([O-])[O-])[C@@H](O)[C@H]1O

The same reaction in each source database:
- ModelSEED: 2 ADP + 2 Phosphate + 2 hn = 2 ATP

Names: R_REner03_p

Source identifiers: ModelSEED rxn31379
MetaNetX MNXR179769
